taar13d (ZFIN:ZDB-GENE-041014-62)
GO-CAM causal activity model. Organism: Danio rerio.

Annotated activities:
- taar13d has trace-amine receptor activity [direct assay: PMID 26519734]